carbamazepine epoxide
Homo sapiens, Comparative Toxicogenomics Database, MeSH C012227

Carbamazepine epoxide binds to protein:
- ALB, GSTP1 (PMID 28562019)

Carbamazepine epoxide results in increased activity of protein:
- NR1I2 (PMID 17112801)

Interactions in context:
- CYP2C8 protein affects the chemical synthesis of carbamazepine epoxide (PMID 15915352)
- Probenecid promotes the reaction [CYP2C8 protein affects the chemical synthesis of carbamazepine epoxide] (PMID 15915352)
- CYP3A4 protein affects the chemical synthesis of carbamazepine epoxide (PMID 15915352)
- [CYP3A4 protein results in increased metabolism of Carbamazepine] which results in increased chemical synthesis of carbamazepine epoxide (PMID 12606595)
- Felbamate affects the reaction [[CYP3A4 protein results in increased metabolism of Carbamazepine] which results in increased chemical synthesis of carbamazepine epoxide] (PMID 12606595)
- Probenecid promotes the reaction [CYP3A4 protein affects the chemical synthesis of carbamazepine epoxide] (PMID 15915352)
- [EPHX1 gene SNP affects the metabolism of carbamazepine epoxide] which affects the chemical synthesis of 10,11-dihydro-10,11-dihydroxy-5H-dibenzazepine-5-carboxamide (PMID 15692831)
- [EPHX1 protein results in increased metabolism of carbamazepine epoxide] which results in increased chemical synthesis of 10,11-dihydro-10,11-dihydroxy-5H-dibenzazepine-5-carboxamide (PMID 15692831)
